SLC29A1 (solute carrier family 29 member 1 (Augustine blood group))
Homo sapiens, PhosphoSitePlus regulatory sites

Protein type: Membrane protein, integral; Membrane protein, multi-pass; Transporter; Transporter, SLC family
UniProt: Q99808

Modified sites with a known effect (2):
- S254 phosphorylation: ETKLDLIsKGEEPRA | domain Nucleoside_tran | function: activity, induced; molecular association, regulation | process: cell growth, induced | protein binding: SLC29A1 (disrupted) | PMID 17520485
- S281 phosphorylation: QPTNESHsIKAILKN | domain Nucleoside_tran | function: activity, induced | PMID 25725289
